Relations of Homo sapiens RBFOX1 in Comparative Toxicogenomics Database, through Pathway Commons
Pathway Commons computed the links between genes from records about chemicals. Many just mean that two genes share a chemical or a treatment in the cited papers.

RBFOX1 has its expression controlled by NOG [PMID 27188386].
RBFOX1 has its state changed by OGA.
RBFOX1 is affected by 17beta-estradiol [PMID 19484750, 31614463]; CGP 52608 [PMID 28238834]; aflatoxin B1 [PMID 27153756]; all-trans-retinoic acid [PMID 21934132]; benzo[a]pyrene [PMID 27901495]; bis(2-ethylhexyl) phthalate [PMID 31163220]; bisphenol A [PMID 31601247]; cadmium atom [PMID 35301059]; dorsomorphin [PMID 27188386]; doxorubicin [PMID 29803840]; enzyme inhibitor [PMID 23301498]; panobinostat [PMID 26272509, 27188386]; phenylmercury acetate [PMID 26272509, 27188386]; poly(amido amine) [PMID 23806026]; silicon dioxide [PMID 23806026]; sodium arsenite [PMID 28589171]; sunitinib [PMID 31533062]; trichostatin A [PMID 26272509, 27188386]; valproic acid [PMID 23179753, 24383497, 24935251, 25192806, 25979313, 26272509 and 2 more].
RBFOX1 is in a complex with RORA.